# ADP-ribosylation factor-like protein 14
KEGG ortholog K17200
Symbol: ARL14, ARF7

## Functional classification
  KEGG Orthology (KO) > Brite Hierarchies > Protein families: signaling and cellular processes > GTP-binding proteins
  GTP-binding proteins > Small (monomeric) G-proteins > Arf/Sar Family > Others

## Genes in model organisms
  Homo sapiens (human): ARL14
  Mus musculus (house mouse): Arl14
  Rattus norvegicus (rat): Arl14
  Danio rerio (zebrafish): arl14

## References
  Wilmoth JC et al. NPH4/ARF7 and ARF19 promote leaf expansion and auxin-induced lateral root formation. Plant J 43:118-30 (2005) PMID:15960621
